Reaction: alpha-D-Glc-(1->2)-alpha-D-Glc-(1->3)-alpha-D-Glc-(1->3)-alpha-D-Man-(1->2)-alpha-D-Man-(1->2)-alpha-D-Man-(1->3)-[alpha-D-Man-(1->2)-alpha-D-Man-(1->3)-[alpha-D-Man-(1->2)-alpha-D-Man-(1->6)]-alpha-D-Man-(1->6)]-beta-D-Man-(1->4)-beta-D-GlcNAc-(1->4)-alpha-D-GlcNAc-diphosphodolichol + L-asparagine residue = Glc3Man9(GlcNAc)2-[protein] + H(+) + C80 dolichol diphosphate
Mass and charge balanced.
Compounds:
- alpha-D-Glc-(1->2)-alpha-D-Glc-(1->3)-alpha-D-Glc-(1->3)-alpha-D-Man-(1->2)-alpha-D-Man-(1->2)-alpha-D-Man-(1->3)-[alpha-D-Man-(1->2)-alpha-D-Man-(1->3)-[alpha-D-Man-(1->2)-alpha-D-Man-(1->6)]-alpha-D-Man-(1->6)]-beta-D-Man-(1->4)-beta-D-GlcNAc-(1->4)-alpha-D-GlcNAc-diphosphodolichol (MNXM1371174; metacycM:CPD-18076), C168H278N2O77P2, charge -2, SMILES CC(=O)N[C@H]1[C@H](O[C@H]2[C@H](O)[C@@H](NC(C)=O)[C@@H](OP(=O)([O-])OP(=O)([O-])OCCC(C)CC/C=C(/C)CC/C=C(/C)CC/C=C(/C)CC/C=C(/C)CC/C=C(/C)CC/C=C(/C)CC/C=C(/C)CC/C=C(/C)CC/C=C(/C)CC/C=C(/C)CC/C=C(/C)CC/C=C(/C)CC/C=C(\C)CC/C=C(\C)CCC=C(C)C)O[C@@H]2CO)O[C@H](CO)[C@@H](O[C@@H]2O[C@H](CO[C@H]3O[C@H](CO[C@H]4O[C@H](CO)[C@@H](O)[C@H](O)[C@@H]4O[C@H]4O[C@H](CO)[C@@H](O)[C@H](O)[C@@H]4O)[C@@H](O)[C@H](O[C@H]4O[C@H](CO)[C@@H](O)[C@H](O)[C@@H]4O[C@H]4O[C@H](CO)[C@@H](O)[C@H](O)[C@@H]4O)[C@@H]3O)[C@@H](O)[C@H](O[C@H]3O[C@H](CO)[C@@H](O)[C@H](O)[C@@H]3O[C@H]3O[C@H](CO)[C@@H](O)[C@H](O)[C@@H]3O[C@H]3O[C@H](CO)[C@@H](O)[C@H](O[C@H]4O[C@H](CO)[C@@H](O)[C@H](O[C@H]5O[C@H](CO)[C@@H](O)[C@H](O)[C@H]5O[C@H]5O[C@H](CO)[C@@H](O)[C@H](O)[C@H]5O)[C@H]4O)[C@@H]3O)[C@@H]2O)[C@@H]1O
- L-asparagine residue (MNXM7711; chebi:50347), C4H6N2O2*2, charge 0, SMILES [*]N[C@@H](CC(N)=O)C([*])=O
- Glc3Man9(GlcNAc)2-[protein] (MNXM148767; metacycM:CPD-18077), C92H152N4O72*2, charge 0, SMILES [*]N[C@@H](CC(=O)N[C@@H]1O[C@H](CO)[C@@H](O[C@@H]2O[C@H](CO)[C@@H](O[C@@H]3O[C@H](CO[C@H]4O[C@H](CO[C@H]5O[C@H](CO)[C@@H](O)[C@H](O)[C@@H]5O[C@H]5O[C@H](CO)[C@@H](O)[C@H](O)[C@@H]5O)[C@@H](O)[C@H](O[C@H]5O[C@H](CO)[C@@H](O)[C@H](O)[C@@H]5O[C@H]5O[C@H](CO)[C@@H](O)[C@H](O)[C@@H]5O)[C@@H]4O)[C@@H](O)[C@H](O[C@H]4O[C@H](CO)[C@@H](O)[C@H](O)[C@@H]4O[C@H]4O[C@H](CO)[C@@H](O)[C@H](O)[C@@H]4O[C@H]4O[C@H](CO)[C@@H](O)[C@H](O[C@H]5O[C@H](CO)[C@@H](O)[C@H](O[C@H]6O[C@H](CO)[C@@H](O)[C@H](O)[C@H]6O[C@H]6O[C@H](CO)[C@@H](O)[C@H](O)[C@H]6O)[C@H]5O)[C@@H]4O)[C@@H]3O)[C@H](O)[C@H]2NC(C)=O)[C@H](O)[C@H]1NC(C)=O)C([*])=O
- H(+) (MNXM1; mnx:PROTON), H, charge 1, SMILES [H+]
- C80 dolichol diphosphate (MNXM726933; metacycM:CPD-17851), C80H131O7P2, charge -3, SMILES CC(C)=CCC/C(C)=C/CC/C(C)=C/CC/C(C)=C\CC/C(C)=C\CC/C(C)=C\CC/C(C)=C\CC/C(C)=C\CC/C(C)=C\CC/C(C)=C\CC/C(C)=C\CC/C(C)=C\CC/C(C)=C\CC/C(C)=C\CC/C(C)=C\CCC(C)CCOP(=O)([O-])OP(=O)([O-])[O-]

The same reaction in each source database:
- MetaCyc: alpha-D-Glc-(1->2)-alpha-D-Glc-(1->3)-alpha-D-Glc-(1->3)-alpha-D-Man-(1->2)-alpha-D-Man-(1->2)-alpha-D-Man-(1->3)-[alpha-D-Man-(1->2)-alpha-D-Man-(1->3)-[alpha-D-Man-(1->2)-alpha-D-Man-(1->6)]-alpha-D-Man-(1->6)]-beta-D-Man-(1->4)-beta-D-GlcNAc-(1->4)-alpha-D-GlcNAc-diphosphodolichol + a [protein]-L-asparagine => a dolichyl diphosphate + Glc3Man9(GlcNAc)2-[protein] + H+

Names: dolichyl-diphosphooligosaccharide--protein glycotransferase
EC numbers: 2.4.99.18 (dolichyl-diphosphooligosaccharide--protein glycotransferase)
Source identifiers: MetaCyc 2.4.1.119-RXN
MetaNetX MNXR196453
